A drug

[Efficacy]
  Antitoxin

[Diseases]
  Diphtheria

The drug described above: Freeze-dried diphtheria antitoxin, equine (JP18)
KEGG drug D03925
Also called: Freeze-dried diphtheria antitoxin (TN)

[Classification]
  Anatomical Therapeutic Chemical (ATC) classification > J ANTIINFECTIVES FOR SYSTEMIC USE > J06 IMMUNE SERA AND IMMUNOGLOBULINS > J06A IMMUNE SERA > J06AA Immune sera > J06AA01 Diphtheria antitoxin
  Therapeutic category of drugs in Japan > 6  Agents against pathologic organisms and parasites > 63  Biological preparations > 633  Antitoxins, anti-leptospiral sera > 6331  Antitoxins
  Drugs listed in the Japanese Pharmacopoeia > Chemicals

[Comment]
  Therapeutic category: 6331
  ATC code: J06AA01
  Chemical structure group: DG00668
  Product (DG00668): D03925<JP>

[Cross-references]
  PubChem: 47205914
  » Japanese version   » Back
